# 6,7-dimethyl-8-ribityllumazine synthase (gene RIBH, UniProt Q4L7B0, HMDBP13895); also called DMRL synthase, LS, Lumazine synthase

Organism: Staphylococcus haemolyticus JCSC1435
EC: 2.5.1.78
Specific function: Catalyzes the formation of 6,7-dimethyl-8-ribityllumazine by condensation of 5-amino-6-(D-ribitylamino)uracil with 3,4-dihydroxy-2-butanone 4-phosphate. This is the penultimate step in the biosynthesis of riboflavin.
Domains: DMRL_synthase (PF00885)

## Pathways
Biosynthesis of cofactors (map01240); Biosynthesis of secondary metabolites (map01110); riboflavin biosynthesis; Riboflavin metabolism (map00740)

## Associated metabolites
Lumazine

## Gene Ontology
Biological process: riboflavin biosynthetic process
Cellular component: riboflavin synthase complex
Molecular function: 6,7-dimethyl-8-ribityllumazine synthase activity

## References
PMID 16237012